Participants:
- 2-oxohexanoate: CHEBI:35177; formula C6H9O3, charge -1; SMILES CCCCC(=O)C(=O)[O-]
- L-kynurenine [L-kynurenine zwitterion]: CHEBI:57959; formula C10H12N2O3, charge 0; SMILES Nc1ccccc1C(=O)C[C@H]([NH3+])C(=O)[O-]
- L-2-aminohexanoate [L-2-aminohexanoic acid zwitterion]: CHEBI:58455; formula C6H13NO2, charge 0; SMILES CCCC[C@H]([NH3+])C(=O)[O-]
- kynurenate: CHEBI:58454; formula C10H6NO3, charge -1; SMILES O=C([O-])c1cc(O)c2ccccc2n1
- H2O [water]: CHEBI:15377; formula H2O, charge 0; SMILES O
Reaction SMILES (left to right): CCCCC(=O)C(=O)[O-].NC1=CC=CC=C1C(=O)C[C@H]([NH3+])C(=O)[O-]>>CCCC[C@H]([NH3+])C(=O)[O-].O=C([O-])C1=NC2=C(C=CC=C2)C(O)=C1.[H]O[H]
Status: approved, chemically balanced.

Enzymes curated in Swiss-Prot (5 proteins, 5 organisms):
- Aedes aegypti (Yellowfever mosquito) (Culex aegypti): KAT, Kynurenine aminotransferase (Q17CS8; experimental; PMID:15556614)
- Homo sapiens (Human): AADAT, Kynurenine/alpha-aminoadipate aminotransferase, mitochondrial (Q8N5Z0; physiological direction left-to-right; experimental; PMID:18620547)
- Bos taurus (Bovine): AADAT, Kynurenine/alpha-aminoadipate aminotransferase, mitochondrial (Q5E9N4; physiological direction left-to-right; by similarity)
- Mus musculus (Mouse): Aadat, Kynurenine/alpha-aminoadipate aminotransferase, mitochondrial (Q9WVM8; physiological direction left-to-right; by similarity)
- Rattus norvegicus (Rat): Aadat, Kynurenine/alpha-aminoadipate aminotransferase, mitochondrial (Q64602; physiological direction left-to-right; by similarity)

Literature: PMID:18620547, PMID:15556614

These participants make up RHEA:66060: 2-oxohexanoate + L-kynurenine = L-2-aminohexanoate + kynurenate + H2O
Comment: Mutli-step reaction: RHEA:66064 + RHEA:42452
